Pathway figure: Multi-functional roles of forkhead box protein O in skin aging and diseases
Paper: The multi-functional roles of forkhead box protein O in skin aging and diseases. Kyoung Mi Moon, et al. Redox Biol. 2021 Oct;46:102101. PMC8385202, F5
Automatic matches of the figure's words to Homo sapiens gene names (unchecked): PIK3CA, PIK3CB, PIK3CD, PIK3CG, PIK3R3, PIK3R4, PIK3R5, PIK3R6, PIK3R1, PIK3R2, IGF1, IGF1R, AKT1, AKT2, AKT3, PRKAA1, PRKAA2, PRKAB1, PRKAB2, PRKAG1, PRKAG2, PRKAG3, TSC2, TSC1, CCL26, MTOR, RPTOR

Caption: The roles of FoxO1 in acne. Nuclear translocation of FoxO1 induced by inactivation of the IGF-I/PI3K/Akt signaling pathway activates AMPK, a major negative regulator of mTORC1, through the upregulation of Sestrin-3. Activated AMPK suppresses acne by reducing the expression of mTORC1 in a TSC2-dependent manner.
